A drug

[Efficacy]
- Antidiabetic, Insulin receptor agonist

[Targets]
- INSR (CD220)

[Pathways of the targets]
- Insulin signaling pathway (hsa04910)

This drug is Insulin, dalanated (USAN).
KEGG drug D04546

[Classification]
- Target-based classification of drugs > Protein kinases > Receptor tyrosine kinases (RTK) > INSR family > INSR (CD220)

[Cross-references]
- CAS: 9004-10-8
- PubChem: 47206392
- NIKKAJI: J2.730.443E
